phytol + hexadecanoyl-CoA = hexadecanoate phytyl ester + CoA
Rhea reaction RHEA:79171

Left side:
- phytol: CHEBI:17327; formula C20H40O, charge 0; SMILES C/C(=C\CO)CCC[C@H](C)CCC[C@H](C)CCCC(C)C
- hexadecanoyl-CoA [palmitoyl-CoA(4−)]: CHEBI:57379; formula C37H62N7O17P3S, charge -4; SMILES CCCCCCCCCCCCCCCC(=O)SCCNC(=O)CCNC(=O)[C@H](O)C(C)(C)COP(=O)([O-])OP(=O)([O-])OC[C@H]1O[C@@H](n2cnc3c(N)ncnc32)[C@H](O)[C@@H]1OP(=O)([O-])[O-]
Right side:
- hexadecanoate phytyl ester [palmitate phytyl ester]: CHEBI:177022; formula C36H70O2, charge 0; SMILES CCCCCCCCCCCCCCCC(=O)OC/C=C(\C)CCC[C@H](C)CCC[C@H](C)CCCC(C)C
- CoA [coenzyme A(4−)]: CHEBI:57287; formula C21H32N7O16P3S, charge -4; SMILES CC(C)(COP(=O)([O-])OP(=O)([O-])OC[C@H]1O[C@@H](n2cnc3c(N)ncnc32)[C@H](O)[C@@H]1OP(=O)([O-])[O-])[C@@H](O)C(=O)NCCC(=O)NCCS
Reaction SMILES (left to right): C/C(=C\CO)CCC[C@H](C)CCC[C@H](C)CCCC(C)C.CCCCCCCCCCCCCCCC(=O)SCCNC(=O)CCNC(=O)[C@H](O)C(C)(C)COP(=O)([O-])OP(=O)([O-])OC[C@H]1O[C@@H](N2C=NC3=C2N=CN=C3N)[C@H](O)[C@@H]1OP(=O)([O-])[O-]>>CCCCCCCCCCCCCCCC(=O)OC/C=C(\C)CCC[C@H](C)CCC[C@H](C)CCCC(C)C.CC(C)(COP(=O)([O-])OP(=O)([O-])OC[C@H]1O[C@@H](N2C=NC3=C2N=CN=C3N)[C@H](O)[C@@H]1OP(=O)([O-])[O-])[C@@H](O)C(=O)NCCC(=O)NCCS
Status: approved, chemically balanced.
Cross-references: MetaCyc RXN-24167
Specific form of: phytol + a fatty acyl-CoA = a fatty acid phytyl ester + CoA (RHEA:68128)

Literature: PMID:16306049
